MNXR186866: reaction in the MetaNetX namespace

Reaction: UDP + beta-D-Galactosyl-1,3-N-acetyl-D-galactosaminyl-R = UDP-alpha-D-galactose + an N-acetyl-alpha-D-galactosaminyl derivative
Not balanced or not checked.
Compounds:
- UDP (MNXM1102128; chebi:58223), C9H11N2O12P2, charge -3, SMILES O=C1C=CN([C@@H]2O[C@H](COP(=O)([O-])OP(=O)([O-])[O-])[C@@H](O)[C@H]2O)C(=O)N1
- beta-D-Galactosyl-1,3-N-acetyl-D-galactosaminyl-R (MNXM730674; seedM:cpd12605), C14H24NO11*, charge 0, SMILES [*]O[C@H]1O[C@H](CO)[C@H](O)[C@H](O[C@@H]2O[C@H](CO)[C@H](O)[C@H](O)[C@H]2O)[C@H]1NC(C)=O
- UDP-alpha-D-galactose (MNXM1104754; chebi:66914), C15H22N2O17P2, charge -2, SMILES O=C1C=CN([C@@H]2O[C@H](COP(=O)([O-])OP(=O)([O-])O[C@H]3O[C@H](CO)[C@H](O)[C@H](O)[C@H]3O)[C@@H](O)[C@H]2O)C(=O)N1
- an N-acetyl-alpha-D-galactosaminyl derivative (MNXM63424; chebi:28257), C8H14NO6*, charge 0, SMILES [*]O[C@H]1O[C@H](CO)[C@H](O)[C@H](O)[C@H]1NC(C)=O

The same reaction in each source database:
- ModelSEED rxn46418: N-Acetyl-alpha-D-galactosaminide + UDP-D-galactopyranose = UDP + beta-D-Galactosyl-1,3-N-acetyl-D-galactosaminyl-R
